# Neuronal nicotinic acetylcholine receptor complex, alpha3-beta4
Organism: Mus musculus
Complex Portal accession: CPX-204
Also called: ionotropic acetylcholine receptor complex; neuronal nicotinic acetylcholine-gated receptor-channel complex; neuronal nicotinic cholinergic receptor complex; neuronal acetylcholine receptor; alpha3-beta4; neuronal nicotinic acetylcholine-gated ion channel complex; neuronal nicotinic acetylcholine-gated cation channel complex; neuronal nicotinic acetylcholine-gated receptor complex
Assembly: Heteropentamer

A ligand-gated ion channel receptor complex that is sensitive to endogenous achetylcholine and exogenous nicotinic agents. Ligand binding causes a conformational change of the receptor resulting in the formation of a pore that is permeable to Na+ and/or Ca2+ (inward) and K+ (outward) thereby depolarising the neuron. Mediates fast, short-lived synaptic transmission of neurotransmitters. Found in the central nervous systems brain (cerebellum, habenula, pineal gland, trigeminal nerve, vagus nerve), the peripheral nervous system (autonomic ganglia, ciliary ganglia) and non-neural tissues (adrenal medulla). Upregulated by pro-inflammatory cytokines, like TNF-alpha.

Properties: Pentamer with stoichiometry 2:3, possibly also 3:2. The alpha subunit always supplies the ‘plus’-side of the ligand binding interface and determines ligand affinity whilst any subunit can supply the ‘minus’-binding side which determines ligand selectivity. At least two ligand binding sides are present. Each subunit has four transmembrane domains and the transmembrane domains 2 line the channel influencing channel conductance and ion selectivity. Signal sequences guide cotranslational assembly in the ER membrane. Palmitoylation of cysteine residues during assembly influence cell-specific expression on the plasma membrane. N-linked, NH2-terminal glycosylation is required for insertion into the plasma membrane. Phosphorylation of the cytoplasmic loop regulates assembly, expression and function. MW ~290 kD for pentamer.

Gene Ontology: acetylcholine-gated cation channel activity (GO:0022848); membrane depolarization (GO:0051899); nicotinic acetylcholine-gated receptor-channel complex (GO:0005892); acetylcholine binding (GO:0042166)

Components:
1. Chrnb4 processed chain (Neuronal acetylcholine receptor subunit beta-4, UniProt Q8R493-PRO_0000000390)
2. Chrna3 processed chain (Neuronal acetylcholine receptor subunit alpha-3, UniProt Q8R4G9-PRO_0000000347)

Ligands: acetylcholine (CHEBI:15355); nicotine (CHEBI:18723)
Evidence: biological system reconstruction evidence based on orthology evidence used in manual assertion (ECO:0005544)
References: PMID 10353988, PMID 25460185, PMID 15247319, PMID 19481063, PMID 19126755